apelin-13 + H2O = apelin-12 + L-phenylalanine
Rhea reaction RHEA:63564

Left side:
- apelin-13 [apelin-13(3+)]: CHEBI:147395; formula C69H114N23O16S, charge 3; SMILES CSCC[C@H](NC(=O)[C@@H]1CCCN1C(=O)CNC(=O)[C@H](CCCC[NH3+])NC(=O)[C@H](Cc1cnc[nH]1)NC(=O)[C@H](CO)NC(=O)[C@H](CC(C)C)NC(=O)[C@H](CCCNC(N)=[NH2+])NC(=O)[C@@H]1CCCN1C(=O)[C@H](CCCNC(N)=[NH2+])NC(=O)[C@@H]([NH3+])CCC(N)=O)C(=O)N1CCC[C@H]1C(=O)N[C@@H](Cc1ccccc1)C(=O)[O-]
- H2O [water]: CHEBI:15377; formula H2O, charge 0; SMILES O
Right side:
- apelin-12 [apelin-12(3+)]: CHEBI:147396; formula C60H105N22O15S, charge 3; SMILES CSCC[C@H](NC(=O)[C@@H]1CCCN1C(=O)CNC(=O)[C@H](CCCC[NH3+])NC(=O)[C@H](Cc1cnc[nH]1)NC(=O)[C@H](CO)NC(=O)[C@H](CC(C)C)NC(=O)[C@H](CCCNC(N)=[NH2+])NC(=O)[C@@H]1CCCN1C(=O)[C@H](CCCNC(N)=[NH2+])NC(=O)[C@@H]([NH3+])CCC(N)=O)C(=O)N1CCC[C@H]1C(=O)[O-]
- L-phenylalanine [L-phenylalanine zwitterion]: CHEBI:58095; formula C9H11NO2, charge 0; SMILES [NH3+][C@@H](Cc1ccccc1)C(=O)[O-]
Reaction SMILES (left to right): CSCC[C@H](NC(=O)[C@@H]1CCCN1C(=O)CNC(=O)[C@H](CCCC[NH3+])NC(=O)[C@H](CC1=CN=CN1)NC(=O)[C@H](CO)NC(=O)[C@H](CC(C)C)NC(=O)[C@H](CCCNC(N)=[NH2+])NC(=O)[C@@H]1CCCN1C(=O)[C@H](CCCNC(N)=[NH2+])NC(=O)[C@@H]([NH3+])CCC(N)=O)C(=O)N1CCC[C@H]1C(=O)N[C@@H](CC1=CC=CC=C1)C(=O)[O-].[H]O[H]>>CSCC[C@H](NC(=O)[C@@H]1CCCN1C(=O)CNC(=O)[C@H](CCCC[NH3+])NC(=O)[C@H](CC1=CN=CN1)NC(=O)[C@H](CO)NC(=O)[C@H](CC(C)C)NC(=O)[C@H](CCCNC(N)=[NH2+])NC(=O)[C@@H]1CCCN1C(=O)[C@H](CCCNC(N)=[NH2+])NC(=O)[C@@H]([NH3+])CCC(N)=O)C(=O)N1CCC[C@H]1C(=O)[O-].[NH3+][C@@H](CC1=CC=CC=C1)C(=O)[O-]
Status: approved, chemically balanced.

Enzymes curated in Swiss-Prot (6 proteins, 6 organisms):
- Homo sapiens (Human): ACE2, Angiotensin-converting enzyme 2 (Q9BYF1; physiological direction left-to-right; experimental; PMID:11815627)
- Bos taurus (Bovine): ACE2, Angiotensin-converting enzyme 2 (Q58DD0; physiological direction left-to-right; by similarity)
- Felis catus (Cat) (Felis silvestris catus): ACE2, Angiotensin-converting enzyme 2 (Q56H28; physiological direction left-to-right; by similarity)
- Mus musculus (Mouse): Ace2, Angiotensin-converting enzyme 2 (Q8R0I0; physiological direction left-to-right; by similarity)
- Pongo abelii (Sumatran orangutan) (Pongo pygmaeus abelii): ACE2, Angiotensin-converting enzyme 2 (Q5RFN1; physiological direction left-to-right; by similarity)
- Rattus norvegicus (Rat): Ace2, Angiotensin-converting enzyme 2 (Q5EGZ1; physiological direction left-to-right; by similarity)

Literature: PMID:11815627
